Pathway: IMP biosynthesis via de novo pathway
Organism: Clostridium botulinum (strain Langeland / NCTC 10281 / Type F)

Class: Purine metabolism

Sub-pathway: 5-amino-1-(5-phospho-D-ribosyl)imidazole from N(2)-formyl-N(1)-(5-phospho-D-ribosyl)glycinamide
Step 2 of 2: Phosphoribosylformylglycinamidine cyclo-ligase, gene purM (CLI_2933), UniProt A7GH98, EC 6.3.3.1
  2-formamido-N(1)-(5-O-phospho-beta-D-ribosyl)acetamidine + ATP = 5-amino-1-(5-phospho-beta-D-ribosyl)imidazole + ADP + phosphate + H(+) [RHEA:23032]
  Location: Cytoplasm
  Evidence for the pathway: by sequence model

Sub-pathway: 5-amino-1-(5-phospho-D-ribosyl)imidazole-4-carboxamide from 5-amino-1-(5-phospho-D-ribosyl)imidazole-4-carboxylate
Step 1 of 2: Phosphoribosylaminoimidazole-succinocarboxamide synthase, gene purC (CLI_2935), UniProt A7GHA0, EC 6.3.2.6
  5-amino-1-(5-phospho-D-ribosyl)imidazole-4-carboxylate + L-aspartate + ATP = (2S)-2-[5-amino-1-(5-phospho-beta-D-ribosyl)imidazole-4-carboxamido]succinate + ADP + phosphate + 2 H(+) [RHEA:22628]
  Evidence for the pathway: by sequence model

Sub-pathway: 5-formamido-1-(5-phospho-D-ribosyl)imidazole-4-carboxamide from 5-amino-1-(5-phospho-D-ribosyl)imidazole-4-carboxamide (10-formyl THF route)
Step 1 of 1: Bifunctional purine biosynthesis protein PurH, gene purH (CLI_2931), UniProt A7GH96, EC 2.1.2.3, 3.5.4.10
  (6R)-10-formyltetrahydrofolate + 5-amino-1-(5-phospho-beta-D-ribosyl)imidazole-4-carboxamide = 5-formamido-1-(5-phospho-D-ribosyl)imidazole-4-carboxamide + (6S)-5,6,7,8-tetrahydrofolate [RHEA:22192]
  IMP + H2O = 5-formamido-1-(5-phospho-D-ribosyl)imidazole-4-carboxamide [RHEA:18445]
  Evidence for the pathway: by sequence model

Sub-pathway: IMP from 5-formamido-1-(5-phospho-D-ribosyl)imidazole-4-carboxamide
Step 1 of 1: Bifunctional purine biosynthesis protein PurH, gene purH (CLI_2931), UniProt A7GH96, EC 2.1.2.3, 3.5.4.10
  (6R)-10-formyltetrahydrofolate + 5-amino-1-(5-phospho-beta-D-ribosyl)imidazole-4-carboxamide = 5-formamido-1-(5-phospho-D-ribosyl)imidazole-4-carboxamide + (6S)-5,6,7,8-tetrahydrofolate [RHEA:22192]
  IMP + H2O = 5-formamido-1-(5-phospho-D-ribosyl)imidazole-4-carboxamide [RHEA:18445]
  Evidence for the pathway: by sequence model
